MNXR183884: all-trans retinyl-ester hydrolase

Reaction: all-trans-retinol + Fatty-Acids = All-trans-Retinyl-Esters + H2O
Not balanced or not checked.
Compounds:
- all-trans-retinol (MNXM1363773; chebi:17336), C20H30O, charge 0, SMILES CC1=C(/C=C/C(C)=C/C=C/C(C)=C/CO)C(C)(C)CCC1
- Fatty-Acids (MNXM728578; seedM:cpd27058), CHO2*, charge 0, SMILES [*]C(=O)O[H]
- All-trans-Retinyl-Esters (MNXM491203; seedM:cpd22351), C21H29O2*, charge 0, SMILES [*]C(=O)OC/C=C(C)/C=C/C=C(C)/C=C/C1=C(C)CCCC1(C)C
- H2O (WATER; mnx:WATER), H2O, charge 0, SMILES [H]O[H]

The same reaction in each source database:
- ModelSEED rxn41148 (all-trans retinyl-ester hydrolase): H2O + All-trans-Retinyl-Esters = H+ + Retinol + Fatty-Acids
